Pathway figure: Metformin, Macrophage Dysfunction and Atherosclerosis
Paper: Metformin, Macrophage Dysfunction and Atherosclerosis. Xiaojun Feng, et al. Front Immunol. 2021;12:682853. PMC8215340, F1
Text mining of the figure suggests these Homo sapiens genes: NLRP3, CD36, TLR4, TLR6, ACAT1, NCEH1, ABCA1, APOA1, ABCG1, TNF, CCL2, CCL5, UNC5B, CCR7
Text mining of the figure suggests these Mus musculus genes: Nlrp3, Cd36, Tlr4, Tlr6, fc, Acat1, Nceh1, Abca1, Apoa1, Abcg1, Il1, Tnf, Ccl2, Ccl5, Cxcl1, Unc5b, Ccr7

Caption: Macrophage lipid metabolism disorder and thrombosis. Macrophages phagocytose accumulated LDL and modified LDL (such as oxLDL) through multiple cell membrane scavenger receptors such as LOX1, SR-A and CD36. In the lysosome, cholesterol ester (CE) in LDL particles is degraded to free cholesterol (FC) and free fatty acids by lysosomal acid lipase (LAL). In the endoplasmic reticulum (ER), FC is re-esterified by acetyl-coenzyme A: cholesterol acetyltransferase 1 (ACAT1), which contributes to CE accumulation and lipid droplet formation. CE is hydrolyzed by neutral cholesterol ester hydrolase 1 (NCEH1) to release FC, and is further transported to the outside of the cell through cholesterol efflux transporters, ABCA1, ABCG1 and SR-B1, thereby maintaining cholesterol metabolism homeostasis. Under pathological conditions (such as AS), excessive accumulation of FC induces the formation of cholesterol crystals in the lysosome, which activates the NLRP3 inflammasome, induces ER stress, and ultimately leads to the formation of foam cells. OxLDL can also activate the NF-κB signaling pathway through the CD36–TLR4/TLR6 trimer. Foam cells secrete macrophage chemotaxis retention factors (including netrin 1 and its receptor UNC5B, cadherins and semaphorin 3E), pro-inflammatory cytokines (such as IL-1, IL-6 and TNF) and chemokines (such as CCL2, CCL5 and CXCL1) amplify the inflammatory response. Over time, foam cells undergo apoptosis. When these apoptotic cells cannot be effectively cleared by macrophages in advanced disease (defective erythrocytosis), secondary necrosis will result. Further development will promote the formation of necrotic cores. At the same time, the living macrophages in the late plaque secrete cytokines, proteases and procoagulant thrombosis factors, as well as VSMCs death and protease degradation of the extracellular matrix. These effects weaken the stability of the fibrous cap (easy to rupture). The rupture leads to exposure of the thrombogenic substances in these lesions, which eventually causes platelet aggregation and thrombosis, resulting in MACE events. ABCA1, ATP-binding cassette transporter A1; ABCG1, ATP-binding cassette transporter G1; CCL, C−C motif chemokine; CCR, C-C chemokine receptor; CD, cluster of differentiation; ER, endoplasmic reticulum; HDL, high-density lipoprotein; IL, Interleukin; LOX1, lectin-like oxidized LDL receptor 1; APOA1, lipid-poor apolipoprotein A1; NF-κB, nuclear factor kappa B; NLRP3, NOD-like receptor family pyrin domain containing 3; oxLDL, oxidized low-density lipoprotein; SRA, scavenger receptor class A; TLR, Toll-like receptor; SR-B1, scavenger receptor class B type 1.
